Exposure paradigm
The stage-specific testicular germ cell apoptotic response to low 1 dose radiation and 2,5-hexanedione combined exposure. II. qRT-PCR array analysis reveals dose dependent adaptive alterations in the apoptotic pathway. Natasha R. Catlin, et al. Toxicol Pathol. ;42(8):1229-1237. PMC4177022, F1

Exposure paradigm. HD was administered to Fischer 344 rats as a 0.33% solution in the drinking water ad libitum for 17 days. X-ray was given as a single dose of 0.5 Gy, 1 Gy, or 2 Gy on the 17th day. Animals were divided into two time point groups, depending on downstream endpoints. For the 3 hr time point, the animals were exposed to all doses and dose combinations (n = 5; seven groups: 0.33% HD, 0.5 Gy x-ray, 1 Gy x-ray, 2 Gy x-ray, 0.33% HD + 0.5 Gy x-ray, 0.33% HD + 1 Gy x-ray and 0.33% HD + 2 Gy x-ray) and testes were taken at 3 hrs following x-ray exposure for LCM and qRT-PCR arrays. For the 12 hr time point, a group of animals was dosed only with the highest doses (n = 5; 0.33% HD, 2 Gy x-ray, and 0.33% HD + 2 Gy x-ray and the testes were taken for transillumination dissection and western blotting.
